# Isoconazole (USAN/INN)
KEGG drug D04624

## Properties
- Formula: C18H14Cl4N2O
- Exact mass: 413.9860
- Mol weight: 416.12

## Efficacy
- Antifungal, Ergosterol biosynthesis inhibitor

## Targets
- sterol 14alpha-demethylase

## Pathways of the targets
- Steroid biosynthesis (ko00100)

## Interactions
- Drug interaction

## Class
- Antifungal
- DG01883  Imidazole antifungal

## Classification
- Anatomical Therapeutic Chemical (ATC) classification > D DERMATOLOGICALS > D01 ANTIFUNGALS FOR DERMATOLOGICAL USE > D01A ANTIFUNGALS FOR TOPICAL USE > D01AC Imidazole and triazole derivatives > D01AC05 Isoconazole
- Anatomical Therapeutic Chemical (ATC) classification > G GENITO URINARY SYSTEM AND SEX HORMONES > G01 GYNECOLOGICAL ANTIINFECTIVES AND ANTISEPTICS > G01A ANTIINFECTIVES AND ANTISEPTICS, EXCL. COMBINATIONS WITH CORTICOSTEROIDS > G01AF Imidazole derivatives > G01AF07 Isoconazole
- Risk category of Japanese OTC drugs > First-class OTC drugs > Inorganic and organic chemicals > Isoconazole
- Drug groups > Antifungal > DG01883  Imidazole antifungal > DG00365  Isoconazole
- Antimicrobials > Antifungals > Ergosterol biosynthesis inhibitor > Imidazole

## Comment
- Imidazole derivative
- ATC code: D01AC05 G01AF07
- Chemical structure group: DG00365
- Product (DG00365): D01480<JP>

## Cross-references
- CAS: 27523-40-6
- PubChem: 47206467
- ChEBI: 82865
- LigandBox: D04624
- J-GLOBAL: J9.900G
